# C4a-C6a:*-O6a:C1a+O4a-C1a+O6a
KEGG reaction class RC00047 (atom-type changes at the reaction centre, the different atoms and the matched atoms)

Substrate-product pairs
  Acetate / Acetaldehyde

Reactions
  Acetaldehyde + Acceptor + H2O <=> Acetate + Reduced acceptor (R00326)
  Acetaldehyde + NAD+ + H2O <=> Acetate + NADH + H+ (R00710)
  Acetaldehyde + NADP+ + H2O <=> Acetate + NADPH + H+ (R00711)
  PQQ + Acetaldehyde + H2O <=> PQQH2 + Acetate (R01019)

Pathways
  Glycolysis / Gluconeogenesis (rn00010)
  Pyruvate metabolism (rn00620)
  Metabolic pathways (rn01100)
  Biosynthesis of secondary metabolites (rn01110)
  Microbial metabolism in diverse environments (rn01120)

Orthologs
  aldehyde dehydrogenase (NAD+) [EC:1.2.1.3] (K00128)
  aldehyde dehydrogenase (NAD(P)+) [EC:1.2.1.5] (K00129)
  aldehyde dehydrogenase [EC:1.2.1.-] (K00138)
  aldehyde dehydrogenase family 9 member A1 [EC:1.2.1.47 1.2.1.3] (K00149)
  aldehyde dehydrogenase family 7 member A1 [EC:1.2.1.31 1.2.1.8 1.2.1.3] (K14085)
